Organism: Escherichia coli (strain ATCC 8739 / DSM 1576 / NBRC 3972 / NCIMB 8545 / WDCM 00012 / Crooks)

Sub-pathway: glycerone phosphate from L-rhamnose
Step 1 of 3: L-rhamnose isomerase, gene rhaA (EcolC_4114), UniProt B1IVH5, EC 5.3.1.14
  L-rhamnopyranose = L-rhamnulose [RHEA:23160]
  Cofactors: Mn(2+)
  Location: Cytoplasm
  Evidence for the pathway: by sequence model
Step 2 of 3: Rhamnulokinase, gene rhaB (EcolC_4113), UniProt B1IVH4, EC 2.7.1.5
  L-rhamnulose + ATP = L-rhamnulose 1-phosphate + ADP + H(+) [RHEA:20117]
  Cofactors: Mg(2+)
  Function: Involved in the catabolism of L-rhamnose (6-deoxy-L-mannose). Catalyzes the transfer of the gamma-phosphate group from ATP to the 1-hydroxyl group of L-rhamnulose to yield L-rhamnulose 1-phosphate.
  Evidence for the pathway: by sequence model
Step 3 of 3: Rhamnulose-1-phosphate aldolase, gene rhaD (EcolC_4115), UniProt B1IVH6, EC 4.1.2.19
  L-rhamnulose 1-phosphate = (S)-lactaldehyde + dihydroxyacetone phosphate [RHEA:19689]
  Cofactors: Zn(2+)
  Location: Cytoplasm
  Function: Catalyzes the reversible cleavage of L-rhamnulose-1-phosphate to dihydroxyacetone phosphate (DHAP) and L-lactaldehyde.
  Evidence for the pathway: by sequence model

Pathway: L-rhamnose degradation (carbohydrate degradation) in Escherichia coli (strain ATCC 8739 / DSM 1576 / NBRC 3972 / NCIMB 8545 / WDCM 00012 / Crooks).
